N-methyl-valyl-4-cyclosporin A
Mus musculus, Comparative Toxicogenomics Database, MeSH C101294

Effects on cell and tissue processes:
- N-methyl-valyl-4-cyclosporin A inhibits the reaction [Nitric Oxide results in increased apoptotic DNA fragmentation], in Thymocytes (PMID 9237665)
